SP110
Organism: Homo sapiens
Identifier: Q9HB58
Protein name: Sp110 nuclear body protein

Regulation collected from pathway and interaction resources:
1. AR (Androgen receptor) regulates transcription of SP110 [HTRIdb; PMID 20610535]
2. Transcription factors without a cited paper, each regulates transcription of SP110: E2F1 [PAZAR, RegNetwork, TRED, DoRothEA confidence A]
3. hsa-miR-548ba targets the mRNA of SP110 [miRTarBase; PMID 32042028]
4. Binding partners, no direction known: NDUFV2 [HPRD, SPIKE; PMID 16169070]

Intercellular roles and location: intracellular, receptor
NetPath pathways: Thymic stromal lymphopoietin (TSLP)